pseudobaptigenin synthase
Rhea reaction RHEA:28242

Enzyme classification: EC 1.14.19.63, pseudobaptigenin synthase
Equation: pratensein + reduced [NADPH--hemoprotein reductase] + O2 = 5-hydroxypseudobaptigenin + oxidized [NADPH--hemoprotein reductase] + 2 H2O + H(+)
Left side:
- pratensein [pratensein(1−)]: CHEBI:61323; formula C16H11O6, charge -1; SMILES COc1ccc(-c2coc3cc([O-])cc(O)c3c2=O)cc1O
- reduced [NADPH--hemoprotein reductase]: GENERIC:11964; reactive part FMNH2 (CHEBI:57618)
- O2 [dioxygen]: CHEBI:15379; formula O2, charge 0; SMILES O=O
Right side:
- 5-hydroxypseudobaptigenin [5-hydroxypseudobaptigenin(1−)]: CHEBI:61339; formula C16H9O6, charge -1; SMILES O=c1c(-c2ccc3c(c2)OCO3)coc2cc([O-])cc(O)c12
- oxidized [NADPH--hemoprotein reductase]: GENERIC:11965; reactive part FMN (CHEBI:58210)
- H(+) [hydron]: CHEBI:15378; formula H, charge 1; SMILES [H+]
- 2 x H2O [water]: CHEBI:15377; formula H2O, charge 0; SMILES O
Reaction SMILES (left to right): COC1=C(O)C=C(C2=COC3=C(C2=O)C(O)=CC([O-])=C3)C=C1.CC1=C(C)C=C2C(=C1)NC1=C(NC(=O)NC1=O)N2C[C@H](O)[C@H](O)[C@H](O)COP(=O)([O-])[O-].O=O>>O=C1C(C2=CC3=C(C=C2)OCO3)=COC2=C1C(O)=CC([O-])=C2.CC1=C(C)C=C2C(=C1)/N=C1/C(=O)[N-]C(=O)N=C1N2C[C@H](O)[C@H](O)[C@H](O)COP(=O)([O-])[O-].[H]O[H].[H]O[H].[H+]
Status: approved, chemically balanced.
Cross-references: MetaCyc RXN-11547; KEGG R09602
Comment: Published in: Clemens S., Barz W. Cytochrome P450-dependent methylenedioxy bridge formation in Cicer arietinum. Phytochemistry 41 (1996) 457–460.
